Target: C9orf85
Organism: Homo sapiens
Identifier: Q96MD7
Protein name: Uncharacterized protein C9orf85

Regulation collected from pathway and interaction resources:
1. AR (Androgen receptor) regulates transcription of C9orf85 [HTRIdb; PMID 20610535]
2. FOXP3 (Forkhead box protein P3) regulates transcription of C9orf85 [HTRIdb; PMID 20554955]